CMP-3-deoxy-D-manno-octulosonate biosynthesis in Rhodopirellula baltica (strain DSM 10527 / NCIMB 13988 / SH1)

Class: Nucleotide-sugar biosynthesis

Sub-pathway: CMP-3-deoxy-D-manno-octulosonate from 3-deoxy-D-manno-octulosonate and CTP
Step 1 of 1: 3-deoxy-manno-octulosonate cytidylyltransferase, gene kdsB (RB12690), UniProt Q7UI86, EC 2.7.7.38
  3-deoxy-alpha-D-manno-oct-2-ulosonate + CTP = CMP-3-deoxy-beta-D-manno-octulosonate + diphosphate [RHEA:23448]
  Location: Cytoplasm
  Function: Activates KDO (a required 8-carbon sugar) for incorporation into bacterial lipopolysaccharide in Gram-negative bacteria.
  Evidence for the pathway: by sequence model
